EC 3.4.24.16: neurolysin (BRENDA) (part 1 of 6)
Reaction: Preferential cleavage in neurotensin: Pro10-/-Tyr
Class: Hydrolases > Acting on peptide bonds (peptidases) > Metalloendopeptidases
Synonyms: More, neurotensin endopeptidase, peptidase, neurotensin endo, endopeptidase 24.16, oligopeptidase M, peptidase, neurotensin endo-, thimet peptidase II, MOP, EP24.16c, EP24.16m, endopeptidase 24.16B, MEP, Microsomal endopeptidase, SABP, Soluble angiotensin-binding protein, ep24.16, thimet oligopeptidase II, soluble angiotensin II-binding protein, NEL, EP 24.16, neurolisin, neurolysin, Nln, mitochondrial peptidase, endopeptidase 3.4.24.16, neurotensin-cleaving enzyme

Protein:
- Rattus norvegicus, Sus scrofa, Cavia porcellus, Homo sapiens, Mus musculus, Canis lupus familiaris, Bos taurus, Oryctolagus cuniculus [Dahms 1992, Rioli 1998, Barrett 1995, Checler 1986, Checler 1989, Yoshikawa 1988, Barelli 1988, Vincent 1996a, Vincent 1996b, Krause 1997, Rodd 1995, Dauch 1991, Checler 1993, Barelli 1994, Mentlein 1994, Vincent 1997, Millican 1991, Serizawa 1995, Dauch 1995, Barelli 1993, Lian 2000, Oliveira 2001a, Oliveira 2001b, Oliveira 2002, Rioli 2003]
- further papers [Cotter 2004, Machado 2006, Barrett 2004, Kadonosono 2007a, Kadonosono 2007b, Machado 2007, Lim 2007, Kitabgi 2006, Kadonosono 2008, Lorenzon 2010, Wangler 2012, Rashid 2014]
- C57BL/6 mice; Mus musculus, Mus musculus C57BL/6 [Paschoalin 2007]
- Wistar rats; Rattus norvegicus [Bertazolli-Filho 2007]
- male Wistar rats, strain HSdCpB: WU; Rattus norvegicus [Stadler 2005]
- male sprague-dawley rats; Rattus norvegicus [Jeske 2006]
- steer; Bos taurus [Bertazolli-Filho 2007]
- NLN (A2VDQ5); Bos taurus [Checler 2018]
- Nln (P42676); Rattus norvegicus, Rattus norvegicus Sprague-Dawley [Swindle 2013, Hines 2014, Wangler 2016, Checler 2018]
- NLN (Q02038); Sus scrofa [Checler 2018]
- Nln (Q91YP2); Mus musculus, Mus musculus C57BL6 [Karamyan 2019, Checler 2018]
- NLN (Q9BYT8); Homo sapiens [Teixeira 2018, Checler 2018]

Natural substrates and products:
- EC 3.4.24.16 and EC 3.4.24.15 are responsible for the inactivation of neurotensin, somatostatin, and other neuropeptides in the brain; Rattus norvegicus [Mentlein 1994]
- Nln hydrolyses several substrates that are affected by brain injury; Mus musculus, Mus musculus C57BL6 [Checler 2018]
- angiotensin I, dynorphin A(1-8) and metorphamide are no substrates of neurolysin; Mus musculus [Karamyan 2019]
- membrane-bound variant of neurolysin functions as the non-angiotensin Type 1 (non-AT1), non-AT2 Angiotensin binding site; Mus musculus [Wangler 2012]
- possible implication of the enzyme in the specific degradation of neurotensin and other peptide neurotransmitters in the synaptic cleft; Cavia porcellus [Yoshikawa 1988]
- the enzyme can participate in the physiological inactivation of neurotensin; Rattus norvegicus [Checler 1993]
- the enzyme cleaves several bioactive peptides at sites similar or different from thimet oligopeptidase, EC 3.4.24.15; Rattus norvegicus [Lim 2007]
- the enzyme contributes to the catabolism of neurotensin in the dog intestine; Canis lupus familiaris [Barelli 1994]
- the enzyme is active in inactivation of neuropeptides, biological relevance, overview; Mus musculus, Homo sapiens, Canis lupus familiaris [Kitabgi 2006]
- the enzyme is involved in angiogenesis and tumor growth, overview; Mus musculus [Paschoalin 2007]
- the enzyme is involved in the inactivation of numerous neuropeptides; Rattus norvegicus, Bos taurus [Bertazolli-Filho 2007]
- the enzyme is likely involved in the physiological termination of the neurotensinergic signal in the central nervous system and in the gastrointestinal tract; Rattus norvegicus [Vincent 1997]
- the enzyme secreted from astrocytes would act in the extracellular space, thereby restricting diffusion of released neurotensin. The neuronal membrane-associated activity would be responsible for the physiological inactivation of the peptide either in the synaptic cleft, beside the neurotensin receptors, or inside early endosomal compartments in which receptor-ligand complexes would have been internalized; Mus musculus [Vincent 1996b]
- amyloid-beta35-40 + H2O -> ?; Homo sapiens [Teixeira 2018]
- angiotensin I + H2O -> ?; Mus musculus [Rashid 2014]
- angiotensin II + H2O -> ?; Mus musculus [Rashid 2014, Karamyan 2019]
- bradykinin + H2O -> ?; Mus musculus [Paschoalin 2007, Rashid 2014, Karamyan 2019]
- dynorphin A(1-8) + H2O -> ?; Mus musculus [Rashid 2014]
- FSTSAQNN + H2O -> ? (octMdh1, Oct1 generated octapeptide from Mus musculus); Homo sapiens [Teixeira 2018]
- GlpLYENKPRRPYIL + H2O -> GlpLYENKPRRP + YIL (neurotensin, secreted human neuropeptide); Homo sapiens [Teixeira 2018, Checler 2018]
- hemopressin + H2O -> ?; Mus musculus [Rashid 2014]
- metorphamide + H2O -> ?; Mus musculus [Rashid 2014]
- MFLTRFVGRRFLAAASARS + H2O -> MFLTR + FVG + RRFL + 2 L-Ala + ASA + RS (pL29, presequence from Arabidopsis thaliana); Homo sapiens [Teixeira 2018]
- MFRRPVLQVLRQFVRH + H2O -> MFR + RPVL + QVLR + QFVRH (pSSBP, human presequence); Homo sapiens [Teixeira 2018]
- Neuromedin B + H2O -> ?; Rattus norvegicus, Rattus norvegicus Sprague-Dawley [Swindle 2013]
- neuromedin N + H2O -> ? (degradation); Mus musculus, Homo sapiens, Canis lupus familiaris [Kitabgi 2006]
- neurotensin + H2O -> ?; Rattus norvegicus, Mus musculus [Kadonosono 2007b, Lim 2007, Paschoalin 2007, Rashid 2014, Karamyan 2019]
- neurotensin + H2O -> ? (degradation); Mus musculus, Homo sapiens, Canis lupus familiaris [Kitabgi 2006]
- neurotensin + H2O -> ? (neurolysin regulates the amount of bioactive peptide neurotensin, which functions in the modulation of central dopaminergic and cholinergic circuits, thermoregulation, intestinal motility, and blood pressure regulation. In cancer cells, neurotensin accelerates cell progression); Rattus norvegicus [Kadonosono 2007a]
- neurotensin + H2O -> ? (secreted neuropeptide); Rattus norvegicus [Checler 2018]
- neurotensin + H2O -> GlpLYENKPRRP + YIL (secreted neuropeptide); Mus musculus, Sus scrofa, Bos taurus, Mus musculus C57BL6 [Checler 2018]
- orexin B + H2O -> ?; Rattus norvegicus, Rattus norvegicus Sprague-Dawley [Swindle 2013]
- somatostatin + H2O -> ?; Rattus norvegicus, Rattus norvegicus Sprague-Dawley, Mus musculus [Swindle 2013, Rashid 2014]
- Substance P + H2O -> ?; Mus musculus [Rashid 2014, Karamyan 2019]
- urocortin + H2O -> ?; Rattus norvegicus, Rattus norvegicus Sprague-Dawley [Swindle 2013]

Substrates and products:
- Mcc-Pro-Leu-Gly-Pro-D-Lys-Dnp and neurotensin compete for their hydrolysis by enzyme Nln; Sus scrofa, Bos taurus [Checler 2018]
- Mcc-Pro-Leu-Gly-Pro-D-Lys-Dnp and neurotensin compete for their hydrolysis by enzyme Nln. Mcc-Pro-Leu-Gly-Pro-D-Lys-Dnp is particularly useful to study Nln distribution and ontogeny in murine brain; Mus musculus, Mus musculus C57BL6 [Checler 2018]
- QFS and neurotensin compete for their hydrolysis by enzyme Nln; Rattus norvegicus, Homo sapiens [Checler 2018]
- activity of the recombinant enzyme with fluorescence-quenching peptides, cleavage site and amino acid preference, overview; Rattus norvegicus [Kadonosono 2007b]
- cleavage sites of wild-type and mutant enzymes, overview; Rattus norvegicus [Machado 2007]
- marked specificity towards Pro-X bonds present in the interior parts of various neuropeptides and related peptides. No cleavage is observed at the first and second peptide bonds from the NH2-terimini or from the COOH-terminal extension of the peptides examined, suggesting that the enzyme requires both NH2- and COOH-terminal extensions of at least 3 residues from the scissile bond for its action. Not strictly specific for Pro-X bonds; Cavia porcellus [Yoshikawa 1988]
- models of substrate binding in the neurolysin active site channel, overview; Rattus norvegicus [Hines 2014]
- no activity with (o-aminobenzoyl)-LGMISLMKRPPGFSPFRSSRI-NH2; Sus scrofa [Oliveira 2001b]
- no activity with (o-aminobenzoyl)-PRRPQ-(N-(2,4-dinitrophenyl)ethylenediamine); Sus scrofa [Oliveira 2001a]
- residues His425, Ala426, Cys428, Pro193, Gln482, Asp410, Thr495, Leu397, and Thr471 are involved in substrate recognition, as well as the tyrosine-rich loop 604GGYDGQYYGY613, overview, poor activity with the MMP-3 substrate [(7-methoxycoumarin-4-yl)acetyl]-RPKPVENvaWRK(Dnp[2,4-dinitrophenyl])-NH2; Rattus norvegicus [Kadonosono 2007a]
- residues R470, R491, N496, and T499 determine the substrate specificity of thimet oligopeptidase different from closely related thimet oligopeptidase, EC 3.4.24.15; Rattus norvegicus [Lim 2007]
- substrate and cleavage site specificity, overview, no activity with GFPPFRQ; Mus musculus [Paschoalin 2007]
- the catalytic site, with the active site sequence motif HEXXH, is located in a deep channel that provides access only to short peptides, but NEL shows a broad substrate specificity, in part due to the presence of a flexible loop lined with the enzyme binding site of the peptidase; Rattus norvegicus [Lorenzon 2010]
- the structure of mitochondrial peptidase neurolysin mutant hNLNE475Q in complex with the products of neurotensin cleavage reveals a closed conformation with an internal cavity that restricts substrate length and highlights the mechanism of enzyme opening/closing that is necessary for substrate binding and catalytic activity. hNLN cooperates with presequence protease (PreP or PITRM1) in the degradation of long targeting peptides and amyloid-beta peptide, Abeta1-40, associated with Alzheimer disease, particularly cleaving the hydrophobic fragment Abeta35-40. No cleavage of amyloid-beta1-40, pACD1 (presequence from Arabidopsis thaliana), SytII 40-60 (non-presequence of synaptotagmin from Rattus norvegicus), pCox4 (presequence from Saccharomyces cerevisiae), pOTC (human presequence), and pF1beta (presequence from NIcotiana plumbaginifolia), mass spectrometric analysis; Homo sapiens [Teixeira 2018]
- (7-methoxy-coumarin-4-yl)acetyl-RPKPVE-Nva-WRK(2,4-dinitrophenyl)-NH2 + H2O -> (7-methoxy-coumarin-4-yl)acetyl-RPKP + YA-Nva-WMK(2,4-dinitrophenyl)-NH2 (substrate of matrix metalloproteinases MMP3; product: cleavage at the peptide bond between proline and tyrosine, withabout 1/10 efficiency in wild-type compared with the cleavage of the MMPs-2/9-specific peptide (7-methoxy-coumarin-4-yl)acetyl-RPKPYA-Nva-WMK(2,4-dinitrophenyl)-NH2); Rattus norvegicus [Kadonosono 2008]
- (7-methoxy-coumarin-4-yl)acetyl-RPKPYA-Nva-WMK(2,4-dinitrophenyl)-NH2 + H2O -> (7-methoxy-coumarin-4-yl)acetyl-RPKP + YA-Nva-WMK(2,4-dinitrophenyl)-NH2 (substrate of matrix metalloproteinases MMP-2/-9; product: cleavage at the peptide bond between proline and tyrosine); Rattus norvegicus [Kadonosono 2008]
- (7-methoxycoumarin-4-yl)acetyl-Gly-Gly-Phe-Ile-Arg-Arg-Ala-Lys-dinitrophenyl + H2O -> (7-methoxycoumarin-4-yl)acetyl-Gly-Gly-Phe-Ile-Arg-Arg + Ala-Lys-dinitrophenyl; Rattus norvegicus [Serizawa 1995]
- (7-methoxycoumarin-4-yl)acetyl-Gly-Gly-Phe-Ile-Arg-Arg-Ala-Lys-dinitrophenyl + H2O -> (7-methoxycoumarin-4-yl)acetyl-Gly-Gly-Phe-Ile-Arg-Arg + Ala-Lys-dinitrophenyl (i.e. QF37, cleavage site: Arg6-Ala7); Rattus norvegicus [Barrett 1995]
- (7-methoxycoumarin-4-yl)acetyl-Gly-Gly-Phe-Leu-Arg-Arg-Ala-Lys-dinitrophenyl + H2O -> peptide fragments (i.e. QF34, cleavage sites: Leu4-Arg5, Arg5-Arg6); Rattus norvegicus [Barrett 1995, Serizawa 1995]
- (o-aminobenzoyl)-AFSPFRQ-(N-(2,4-dinitrophenyl)ethylenediamine) + H2O -> (o-aminobenzoyl)-AFSP + FRQ-(N-(2,4-dinitrophenyl)ethylenediamine) + (o-aminobenzoyl)-AF + SPFRQ-(N-(2,4-dinitrophenyl)ethylenediamine); Sus scrofa [Oliveira 2001b]
- (o-aminobenzoyl)-AKPRRPQ-(N-(2,4-dinitrophenyl)ethylenediamine) + H2O -> (o-aminobenzoyl)-AKPR + RPQ-(N-(2,4-dinitrophenyl)ethylenediamine); Sus scrofa [Oliveira 2001a]
- (o-aminobenzoyl)-DFSPFRQ-(N-(2,4-dinitrophenyl)ethylenediamine) + H2O -> (o-aminobenzoyl)-DFSP + FRQ-(N-(2,4-dinitrophenyl)ethylenediamine) + (o-aminobenzoyl)-DF + SPFRQ-(N-(2,4-dinitrophenyl)ethylenediamine); Sus scrofa [Oliveira 2001b]
- (o-aminobenzoyl)-EFSPFRQ-(N-(2,4-dinitrophenyl)ethylenediamine) + H2O -> (o-aminobenzoyl)-EFSP + FRQ-(N-(2,4-dinitrophenyl)ethylenediamine) + (o-aminobenzoyl)-EF + SPFRQ-(N-(2,4-dinitrophenyl)ethylenediamine); Sus scrofa [Oliveira 2001b]
- (o-aminobenzoyl)-ENKPRRPQ-(N-(2,4-dinitrophenyl)ethylenediamine) + H2O -> (o-aminobenzoyl)-ENKPR + RPQ-(N-(2,4-dinitrophenyl)ethylenediamine); Sus scrofa [Oliveira 2001a]
- (o-aminobenzoyl)-ENKPRRPYILQ-(N-(2,4-dinitrophenyl)ethylenediamine) + H2O -> (o-aminobenzoyl)-ENKPRRP + YILQ-(N-(2,4-dinitrophenyl)ethylenediamine) + (o-aminobenzoyl)-KPRRPY + ILQ-(N-(2,4-dinitrophenyl)ethylenediamine) (36% cleavage at P-Y bond, 64% cleavage at Y-I bond); Sus scrofa [Oliveira 2001a]
- (o-aminobenzoyl)-ENKPRRPYIQ-(N-(2,4-dinitrophenyl)ethylenediamine) + H2O -> (o-aminobenzoyl)-ENKPRRP + YIQ-(N-(2,4-dinitrophenyl)ethylenediamine) + (o-aminobenzoyl)-KPRRPY + IQ-(N-(2,4-dinitrophenyl)ethylenediamine) (79% cleavage at P-Y bond, 21% cleavage at Y-I bond); Sus scrofa [Oliveira 2001a]
- (o-aminobenzoyl)-ENKPRRPYQ-(N-(2,4-dinitrophenyl)ethylenediamine) + H2O -> (o-aminobenzoyl)-ENKPRRP + YQ-(N-(2,4-dinitrophenyl)ethylenediamine) + (o-aminobenzoyl)-KPRRPY + Q-(N-(2,4-dinitrophenyl)ethylenediamine) + (o-aminobenzoyl)-ENKPR + RPYQ-(N-(2,4-dinitrophenyl)ethylenediamine) (16% cleavage at P-Y bond, 40% cleavage at Y-Q bond, 44% cleavage at R-R); Sus scrofa [Oliveira 2001a]
- (o-aminobenzoyl)-FFSPFRQ-(N-(2,4-dinitrophenyl)ethylenediamine) + H2O -> (o-aminobenzoyl)-FFSP + FRQ-(N-(2,4-dinitrophenyl)ethylenediamine) + (o-aminobenzoyl)-FF + SPFRQ-(N-(2,4-dinitrophenyl)ethylenediamine); Sus scrofa [Oliveira 2001b]
- (o-aminobenzoyl)-GASPFRQ-(N-(2,4-dinitrophenyl)ethylenediamine) + H2O -> (o-aminobenzoyl)-GASP + FRQ-(N-(2,4-dinitrophenyl)ethylenediamine); Sus scrofa [Oliveira 2001b]
- (o-aminobenzoyl)-GDSPFRQ-(N-(2,4-dinitrophenyl)ethylenediamine) + H2O -> (o-aminobenzoyl)-GDSP + FRQ-(N-(2,4-dinitrophenyl)ethylenediamine); Sus scrofa [Oliveira 2001b]
- (o-aminobenzoyl)-GESPFRQ-(N-(2,4-dinitrophenyl)ethylenediamine) + H2O -> (o-aminobenzoyl)-GESP + FRQ-(N-(2,4-dinitrophenyl)ethylenediamine); Sus scrofa [Oliveira 2001b]
- (o-aminobenzoyl)-GFAPFRQ-(N-(2,4-dinitrophenyl)ethylenediamine) + H2O -> (o-aminobenzoyl)-GFAP + FRQ-(N-(2,4-dinitrophenyl)ethylenediamine); Sus scrofa [Oliveira 2001b]
- (o-aminobenzoyl)-GFDPFRQ-(N-(2,4-dinitrophenyl)ethylenediamine) + H2O -> (o-aminobenzoyl)-GFDP + FRQ-(N-(2,4-dinitrophenyl)ethylenediamine); Sus scrofa [Oliveira 2001b]
- (o-aminobenzoyl)-GFEPFRQ-(N-(2,4-dinitrophenyl)ethylenediamine) + H2O -> (o-aminobenzoyl)-GFEP + FRQ-(N-(2,4-dinitrophenyl)ethylenediamine); Sus scrofa [Oliveira 2001b]
- (o-aminobenzoyl)-GFFPFRQ-(N-(2,4-dinitrophenyl)ethylenediamine) + H2O -> (o-aminobenzoyl)-GFFP + FRQ-(N-(2,4-dinitrophenyl)ethylenediamine); Sus scrofa [Oliveira 2001b]
- (o-aminobenzoyl)-GFHPFRQ-(N-(2,4-dinitrophenyl)ethylenediamine) + H2O -> (o-aminobenzoyl)-GFHP + FRQ-(N-(2,4-dinitrophenyl)ethylenediamine); Sus scrofa [Oliveira 2001b]
- (o-aminobenzoyl)-GFIPFRQ-(N-(2,4-dinitrophenyl)ethylenediamine) + H2O -> (o-aminobenzoyl)-GFIP + FRQ-(N-(2,4-dinitrophenyl)ethylenediamine); Sus scrofa [Oliveira 2001b]
- (o-aminobenzoyl)-GFLPFRQ-(N-(2,4-dinitrophenyl)ethylenediamine) + H2O -> (o-aminobenzoyl)-GFLP + FRQ-(N-(2,4-dinitrophenyl)ethylenediamine); Sus scrofa [Oliveira 2001b]
- (o-aminobenzoyl)-GFNPFRQ-(N-(2,4-dinitrophenyl)ethylenediamine) + H2O -> (o-aminobenzoyl)-GFNP + FRQ-(N-(2,4-dinitrophenyl)ethylenediamine); Sus scrofa [Oliveira 2001b]
- (o-aminobenzoyl)-GFPPFRQ-(N-(2,4-dinitrophenyl)ethylenediamine) + H2O -> (o-aminobenzoyl)-GFPP + FRQ-(N-(2,4-dinitrophenyl)ethylenediamine); Sus scrofa [Oliveira 2001b]
- (o-aminobenzoyl)-GFQPFRQ-(N-(2,4-dinitrophenyl)ethylenediamine) + H2O -> (o-aminobenzoyl)-GFQP + FRQ-(N-(2,4-dinitrophenyl)ethylenediamine); Sus scrofa [Oliveira 2001b]
- (o-aminobenzoyl)-GFRPFRQ-(N-(2,4-dinitrophenyl)ethylenediamine) + H2O -> (o-aminobenzoyl)-GFRP + FRQ-(N-(2,4-dinitrophenyl)ethylenediamine); Sus scrofa [Oliveira 2001b]
- (o-aminobenzoyl)-GFSAFRQ-(N-(2,4-dinitrophenyl)ethylenediamine) + H2O -> (o-aminobenzoyl)-GFSA + FRQ-(N-(2,4-dinitrophenyl)ethylenediamine); Sus scrofa [Oliveira 2001b]
- (o-aminobenzoyl)-GFSDFRQ-(N-(2,4-dinitrophenyl)ethylenediamine) + H2O -> (o-aminobenzoyl)-GFSH + FRQ-(N-(2,4-dinitrophenyl)ethylenediamine); Sus scrofa [Oliveira 2001b]
- (o-aminobenzoyl)-GFSEFRQ-(N-(2,4-dinitrophenyl)ethylenediamine) + H2O -> (o-aminobenzoyl)-GFSE + FRQ-(N-(2,4-dinitrophenyl)ethylenediamine); Sus scrofa [Oliveira 2001b]
- (o-aminobenzoyl)-GFSFFRQ-(N-(2,4-dinitrophenyl)ethylenediamine) + H2O -> (o-aminobenzoyl)-GFSF + FRQ-(N-(2,4-dinitrophenyl)ethylenediamine); Sus scrofa [Oliveira 2001b]
- (o-aminobenzoyl)-GFSHFRQ-(N-(2,4-dinitrophenyl)ethylenediamine) + H2O -> (o-aminobenzoyl)-GFSH + FRQ-(N-(2,4-dinitrophenyl)ethylenediamine); Sus scrofa [Oliveira 2001b, Machado 2006]
- (o-aminobenzoyl)-GFSIFRQ-(N-(2,4-dinitrophenyl)ethylenediamine) + H2O -> (o-aminobenzoyl)-GFSI + FRQ-(N-(2,4-dinitrophenyl)ethylenediamine); Sus scrofa [Oliveira 2001b]
- (o-aminobenzoyl)-GFSLFRQ-(N-(2,4-dinitrophenyl)ethylenediamine) + H2O -> (o-aminobenzoyl)-GFSL + FRQ-(N-(2,4-dinitrophenyl)ethylenediamine); Sus scrofa [Oliveira 2001b]
- (o-aminobenzoyl)-GFSNFRQ-(N-(2,4-dinitrophenyl)ethylenediamine) + H2O -> (o-aminobenzoyl)-GFSN + FRQ-(N-(2,4-dinitrophenyl)ethylenediamine); Sus scrofa [Oliveira 2001b]
- (o-aminobenzoyl)-GFSPARQ-(N-(2,4-dinitrophenyl)ethylenediamine) + H2O -> (o-aminobenzoyl)-GFSP + ARQ-(N-(2,4-dinitrophenyl)ethylenediamine); Sus scrofa [Oliveira 2001b]
- (o-aminobenzoyl)-GFSPDRQ-(N-(2,4-dinitrophenyl)ethylenediamine) + H2O -> (o-aminobenzoyl)-GFSP + DRQ-(N-(2,4-dinitrophenyl)ethylenediamine) + (o-aminobenzoyl)-GF + SPDRQ-(N-(2,4-dinitrophenyl)ethylenediamine); Sus scrofa [Oliveira 2001b]
- (o-aminobenzoyl)-GFSPERQ-(N-(2,4-dinitrophenyl)ethylenediamine) + H2O -> (o-aminobenzoyl)-GFSP + ERQ-(N-(2,4-dinitrophenyl)ethylenediamine) + (o-aminobenzoyl)-GF + SPERQ-(N-(2,4-dinitrophenyl)ethylenediamine); Sus scrofa [Oliveira 2001b]
- (o-aminobenzoyl)-GFSPFAQ-(N-(2,4-dinitrophenyl)ethylenediamine) + H2O -> (o-aminobenzoyl)-GFSP + FAQ-(N-(2,4-dinitrophenyl)ethylenediamine) + (o-aminobenzoyl)-GF + SPFAQ-(N-(2,4-dinitrophenyl)ethylenediamine); Sus scrofa [Oliveira 2001b]
- (o-aminobenzoyl)-GFSPFDQ-(N-(2,4-dinitrophenyl)ethylenediamine) + H2O -> (o-aminobenzoyl)-GFSP + FDQ-(N-(2,4-dinitrophenyl)ethylenediamine); Sus scrofa [Oliveira 2001b]
- (o-aminobenzoyl)-GFSPFEQ-(N-(2,4-dinitrophenyl)ethylenediamine) + H2O -> (o-aminobenzoyl)-GFSP + FEQ-(N-(2,4-dinitrophenyl)ethylenediamine) + (o-aminobenzoyl)-GF + SPFEQ-(N-(2,4-dinitrophenyl)ethylenediamine); Sus scrofa [Oliveira 2001b]
- (o-aminobenzoyl)-GFSPFFQ-(N-(2,4-dinitrophenyl)ethylenediamine) + H2O -> (o-aminobenzoyl)-GFSP + FFQ-(N-(2,4-dinitrophenyl)ethylenediamine) + (o-aminobenzoyl)-GF + SPFFQ-(N-(2,4-dinitrophenyl)ethylenediamine); Sus scrofa [Oliveira 2001b]
- (o-aminobenzoyl)-GFSPFHQ-(N-(2,4-dinitrophenyl)ethylenediamine) + H2O -> (o-aminobenzoyl)-GFSP + FHQ-(N-(2,4-dinitrophenyl)ethylenediamine) + (o-aminobenzoyl)-GF + SPFHQ-(N-(2,4-dinitrophenyl)ethylenediamine); Sus scrofa [Oliveira 2001b]
- (o-aminobenzoyl)-GFSPFIQ-(N-(2,4-dinitrophenyl)ethylenediamine) + H2O -> (o-aminobenzoyl)-GFSP + FIQ-(N-(2,4-dinitrophenyl)ethylenediamine); Sus scrofa [Oliveira 2001b]
- (o-aminobenzoyl)-GFSPFLQ-(N-(2,4-dinitrophenyl)ethylenediamine) + H2O -> (o-aminobenzoyl)-GFSP + FLQ-(N-(2,4-dinitrophenyl)ethylenediamine); Sus scrofa [Oliveira 2001b]
- (o-aminobenzoyl)-GFSPFNQ-(N-(2,4-dinitrophenyl)ethylenediamine) + H2O -> (o-aminobenzoyl)-GFSP + FNQ-(N-(2,4-dinitrophenyl)ethylenediamine) + (o-aminobenzoyl)-GF + SPFNQ-(N-(2,4-dinitrophenyl)ethylenediamine); Sus scrofa [Oliveira 2001b]
- (o-aminobenzoyl)-GFSPFPQ-(N-(2,4-dinitrophenyl)ethylenediamine) + H2O -> (o-aminobenzoyl)-GFSP + FPQ-(N-(2,4-dinitrophenyl)ethylenediamine); Sus scrofa [Oliveira 2001b]
- (o-aminobenzoyl)-GFSPFQQ-(N-(2,4-dinitrophenyl)ethylenediamine) + H2O -> (o-aminobenzoyl)-GFSP + FQQ-(N-(2,4-dinitrophenyl)ethylenediamine) + (o-aminobenzoyl)-GF + SPFQQ-(N-(2,4-dinitrophenyl)ethylenediamine); Sus scrofa [Oliveira 2001b]
- (o-aminobenzoyl)-GFSPFR-(N-(2,4-dinitrophenyl)ethylenediamine) + H2O -> (o-aminobenzoyl)-GF + SPFR-(N-(2,4-dinitrophenyl)ethylenediamine) (6% of the activity with (o-aminobenzoyl)-GFSPFRSSRQ-(N-(2,4-dinitrophenyl)ethylenediamine)); Sus scrofa [Oliveira 2001b]
- (o-aminobenzoyl)-GFSPFRA-(N-(2,4-dinitrophenyl)ethylenediamine) + H2O -> (o-aminobenzoyl)-GFSP + FRA-(N-(2,4-dinitrophenyl)ethylenediamine); Sus scrofa [Oliveira 2001b]
- (o-aminobenzoyl)-GFSPFRE-(N-(2,4-dinitrophenyl)ethylenediamine) + H2O -> (o-aminobenzoyl)-GFSP + FRE-(N-(2,4-dinitrophenyl)ethylenediamine); Sus scrofa [Oliveira 2001b]
- (o-aminobenzoyl)-GFSPFRF-(N-(2,4-dinitrophenyl)ethylenediamine) + H2O -> (o-aminobenzoyl)-GFSP + FRF-(N-(2,4-dinitrophenyl)ethylenediamine); Sus scrofa [Oliveira 2001b]
- (o-aminobenzoyl)-GFSPFRI-(N-(2,4-dinitrophenyl)ethylenediamine) + H2O -> (o-aminobenzoyl)-GFSP + FRI-(N-(2,4-dinitrophenyl)ethylenediamine); Sus scrofa [Oliveira 2001b]
- (o-aminobenzoyl)-GFSPFRL-(N-(2,4-dinitrophenyl)ethylenediamine) + H2O -> (o-aminobenzoyl)-GFSP + FRL-(N-(2,4-dinitrophenyl)ethylenediamine); Sus scrofa [Oliveira 2001b]
- (o-aminobenzoyl)-GFSPFRN-(N-(2,4-dinitrophenyl)ethylenediamine) + H2O -> (o-aminobenzoyl)-GFSP + FRN-(N-(2,4-dinitrophenyl)ethylenediamine); Sus scrofa [Oliveira 2001b]
- (o-aminobenzoyl)-GFSPFRP-(N-(2,4-dinitrophenyl)ethylenediamine) + H2O -> (o-aminobenzoyl)-GFSP + FRP-(N-(2,4-dinitrophenyl)ethylenediamine); Sus scrofa [Oliveira 2001b]
- (o-aminobenzoyl)-GFSPFRQ-(N-(2,4-dinitrophenyl)ethylenediamine) + H2O -> (o-aminobenzoyl)-GFSP + FRQ-(N-(2,4-dinitrophenyl)ethylenediamine); Sus scrofa [Oliveira 2001b]
- (o-aminobenzoyl)-GFSPFRQ-(N-(2,4-dinitrophenyl)ethylenediamine) + H2O -> (o-aminobenzoyl)-GFSP + FRQ-(N-(2,4-dinitrophenyl)ethylenediamine) (20% of the activity with (o-aminobenzoyl)-GFSPFRSSRQ-(N-(2,4-dinitrophenyl)ethylenediamine)); Sus scrofa [Oliveira 2001b]
- (o-aminobenzoyl)-GFSPFRR-(N-(2,4-dinitrophenyl)ethylenediamine) + H2O -> (o-aminobenzoyl)-GFSP + FRR-(N-(2,4-dinitrophenyl)ethylenediamine); Sus scrofa [Oliveira 2001b]
- (o-aminobenzoyl)-GFSPFRS-(N-(2,4-dinitrophenyl)ethylenediamine) + H2O -> (o-aminobenzoyl)-GFSP + FRS-(N-(2,4-dinitrophenyl)ethylenediamine); Sus scrofa [Oliveira 2001b]
- (o-aminobenzoyl)-GFSPFRSSRIGEIKEEQ-(N-(2,4-dinitrophenyl)ethylenediamine) + H2O -> (o-aminobenzoyl)-GFSPFRS + SRIGEIKEEQ-(N-(2,4-dinitrophenyl)ethylenediamine) (10% of the activity with (o-aminobenzoyl)-GFSPFRSSRQ-(N-(2,4-dinitrophenyl)ethylenediamine)); Sus scrofa [Oliveira 2001b]
- (o-aminobenzoyl)-GFSPFRSSRQ-(N-(2,4-dinitrophenyl)ethylenediamine) + H2O -> (o-aminobenzoyl)-GFSPFRS + SRQ-(N-(2,4-dinitrophenyl)ethylenediamine); Sus scrofa [Oliveira 2001b]
- (o-aminobenzoyl)-GFSPFSQ-(N-(2,4-dinitrophenyl)ethylenediamine) + H2O -> (o-aminobenzoyl)-GFSP + FSQ-(N-(2,4-dinitrophenyl)ethylenediamine) + (o-aminobenzoyl)-GF + SPFSQ-(N-(2,4-dinitrophenyl)ethylenediamine); Sus scrofa [Oliveira 2001b]
- (o-aminobenzoyl)-GFSPHRQ-(N-(2,4-dinitrophenyl)ethylenediamine) + H2O -> (o-aminobenzoyl)-GFSP + HRQ-(N-(2,4-dinitrophenyl)ethylenediamine); Sus scrofa [Oliveira 2001b]
- (o-aminobenzoyl)-GFSPIRQ-(N-(2,4-dinitrophenyl)ethylenediamine) + H2O -> (o-aminobenzoyl)-GFSP + IRQ-(N-(2,4-dinitrophenyl)ethylenediamine) + (o-aminobenzoyl)-GF + SPIRQ-(N-(2,4-dinitrophenyl)ethylenediamine); Sus scrofa [Oliveira 2001b]
- (o-aminobenzoyl)-GFSPLRQ-(N-(2,4-dinitrophenyl)ethylenediamine) + H2O -> (o-aminobenzoyl)-GFSP + LRQ-(N-(2,4-dinitrophenyl)ethylenediamine) + (o-aminobenzoyl)-GF + SPLRQ-(N-(2,4-dinitrophenyl)ethylenediamine); Sus scrofa [Oliveira 2001b]
- (o-aminobenzoyl)-GFSPNRQ-(N-(2,4-dinitrophenyl)ethylenediamine) + H2O -> (o-aminobenzoyl)-GFSP + NRQ-(N-(2,4-dinitrophenyl)ethylenediamine); Sus scrofa [Oliveira 2001b]
- (o-aminobenzoyl)-GFSPPRQ-(N-(2,4-dinitrophenyl)ethylenediamine) + H2O -> (o-aminobenzoyl)-GFSP + PRQ-(N-(2,4-dinitrophenyl)ethylenediamine); Sus scrofa [Oliveira 2001b]
- (o-aminobenzoyl)-GFSPQRQ-(N-(2,4-dinitrophenyl)ethylenediamine) + H2O -> (o-aminobenzoyl)-GFSP + QRQ-(N-(2,4-dinitrophenyl)ethylenediamine); Sus scrofa [Oliveira 2001b]
- (o-aminobenzoyl)-GFSPRRQ-(N-(2,4-dinitrophenyl)ethylenediamine) + H2O -> (o-aminobenzoyl)-GFSP + RRQ-(N-(2,4-dinitrophenyl)ethylenediamine); Sus scrofa [Oliveira 2001b]
- (o-aminobenzoyl)-GFSPSRQ-(N-(2,4-dinitrophenyl)ethylenediamine) + H2O -> (o-aminobenzoyl)-GFSP + SRQ-(N-(2,4-dinitrophenyl)ethylenediamine); Sus scrofa [Oliveira 2001b]
- (o-aminobenzoyl)-GFSQFRQ-(N-(2,4-dinitrophenyl)ethylenediamine) + H2O -> ?; Sus scrofa [Oliveira 2001b]
- (o-aminobenzoyl)-GFSRFRQ-(N-(2,4-dinitrophenyl)ethylenediamine) + H2O -> (o-aminobenzoyl)-GFSP + FRQ-(N-(2,4-dinitrophenyl)ethylenediamine); Sus scrofa [Oliveira 2001b]
- (o-aminobenzoyl)-GFSSFRQ-(N-(2,4-dinitrophenyl)ethylenediamine) + H2O -> (o-aminobenzoyl)-GFSS + FRQ-(N-(2,4-dinitrophenyl)ethylenediamine); Sus scrofa [Oliveira 2001b]
- (o-aminobenzoyl)-GFSXFRQ-(N-(2,4-dinitrophenyl)ethylenediamine) + H2O -> (o-aminobenzoyl)-GFSQ + FRQ-(N-(2,4-dinitrophenyl)ethylenediamine); Sus scrofa [Oliveira 2001b]
- (o-aminobenzoyl)-GGFLPRRPQ-(N-(2,4-dinitrophenyl)ethylenediamine) + H2O -> (o-aminobenzoyl)-GGFLPR + RPQ-(N-(2,4-dinitrophenyl)ethylenediamine); Sus scrofa [Oliveira 2001a]
- (o-aminobenzoyl)-GGFLRRAQ-(N-(2,4-dinitrophenyl)ethylenediamine) + H2O -> (o-aminobenzoyl)-GGFLR + RAQ-(N-(2,4-dinitrophenyl)ethylenediamine); Sus scrofa [Oliveira 2002]

References:
[Dahms 1992] Dahms, P.; Mentlein, R. Purification of the main somatostatin-degrading proteases from rat and pig brains, their action on other neuropeptides, and their identification as endopeptidases 24.15 and 24.16 (1992), Eur. J. Biochem., 208, 145-154.
[Rioli 1998] Rioli, V.; Kato, A.; Portaro, F.C.V.; Cury, G.K.; te Kaat, K.; Vincent, B.; Checler, F.; Camargo, A.C.M.; Glucksman, M.J.; Roberts, J.L.; Hirose, S.; Ferro, E.S. Neuropeptide specificity and inhibition of recombinant isoforms of the endopeptidase 3.4.24.16 family: comparison with the related recombinant endopeptidase 3.4.24.15 (1998), Biochem. Biophys. Res. Commun., 250, 5-11.
[Barrett 1995] Barrett, A.J.; Brown, M.A.; Dando, P.M.; Knight, C.G.; McKie, N.; Rawlings, N.D.; Serizawa, A. Thimet oligopeptidase and oligopeptidase M or neurolysin (1995), Methods Enzymol., 248, 529-556.
[Checler 1986] Checler, F.; Vincent, J.P.; Kitabgi, P. Purification and characterization of a novel neurotensin-degrading peptidase from rat brain synaptic membranes (1986), J. Biol. Chem., 261, 11274-11281.
[Checler 1989] Checler, F.; Barelli, H.; Vincent, J.P. Tissue distribution of a novel neurotensin-degrading metallopeptidase. An immunological approach using monospecific polyclonal antibodies (1989), Biochem. J., 257, 549-554.
[Yoshikawa 1988] Yoshikawa, S.; Tashiro, T.; Takahashi, K. Specificity of action on neuropeptides of an endopeptidase from the synaptosomal membranes of guinea pig brain (1988), J. Biochem., 104, 1007-1010.
[Barelli 1988] Barelli, H.; Vincent, J.P.; Checler, F. Peripheral inactivation of neurotensin. Isolation and characterization of a metallopeptidase from rat ileum (1988), Eur. J. Biochem., 175, 481-489.
[Vincent 1996a] Vincent, B.; Vincent, J.P.; Checler, F. Purification and characterization of human endopeptidase 3.4.24.16. Comparison with the porcine counterpart indicates a unique cleavage site on neurotensin (1996), Brain Res., 709, 51-58.
[Vincent 1996b] Vincent, B.; Beaudet, A.; Dauch, P.; Vincent, J.P.; Checler, F. Distinct properties of neuronal and astrocytic endopeptidase 3.4.24.16: a study on differentiation, subcellular distribution, and secretion processes (1996), J. Neurosci., 16, 5049-5059.
[Krause 1997] Krause, D.R.; Piva, T.J.; Brown, S.B.; Ellem, K.A.O. Characterization and localization of mitochondrial oligopeptidase (MOP) (EC 3.4.24.16) activity in the human cervical adenocarcinoma cell line HeLa (1997), J. Cell. Biochem., 66, 297-308.
[Rodd 1995] Rodd, D.; Hersh, L.B. Endopeptidase 24.16B. A new variant of endopeptidase 24.16 (1995), J. Biol. Chem., 270, 10056-10061.
[Dauch 1991] Dauch, P.; Vincent, J.P.; Checler, F. Specific inhibition of endopeptidase 24.16 by dipeptides (1991), Eur. J. Biochem., 202, 269-276.
[Checler 1993] Checler, F.; Barelli, H.; Dauch, P.; Vincent, B.; Dive, V.; Beaudet, A.; Daniel, E.E.; Fox-Threlkeld, J.E.T.; Masuo, Y.; Vincent, J.P. Recent advances on endopeptidase-3.4.24.16 (1993), Biochem. Soc. Trans., 21, 692-697.
[Barelli 1994] Barelli, H.; Fox-Threlkeld, J.E.T.; Dive, V.; Daniel, E.E.; Vincent, J.P.; Checler, F. Role of endopeptidase 3.4.24.16 in the catabolism of neurotensin, in vivo, in the vascularly perfused dog ileum (1994), Br. J. Pharmacol., 112, 127-132.
[Mentlein 1994] Mentlein, R.; Dahms, P. Endopeptidases 24.16 and 24.15 are responsible for the degradation of somatostatin, neurotensin, and other neuropeptides by cultivated rat cortical astrocytes (1994), J. Neurochem., 62, 27-36.
[Vincent 1997] Vincent, B.; Dauch, P.; Vincent J.P.; Checler, F. Stably transfected human cells overexpressing rat brain endopeptidase 3.4.24.16: biochemical characterization of the activity and expression of soluble and membrane-associated counterparts (1997), J. Neurochem., 68, 837-845.
[Millican 1991] Millican, P.E.; Kenny, A.J.; Turner, A.J. Purification and properties of a neurotensin-degrading endopeptidase from pig brain (1991), Biochem. J., 276, 583-591.
[Serizawa 1995] Serizawa, A.; Dando, P.M.; Barrett, A.J. Characterization of a mitochondrial metallopeptidase reveals neurolysin as a homologue of thimet oligopeptidase (1995), J. Biol. Chem., 276, 2092-2098.
[Dauch 1995] Dauch, P.; Vincent, J.P.; Checler, F. Molecular cloning and expression of rat brain endopeptidase 3.4.24.16 (1995), J. Biol. Chem., 270, 27266-27271.
[Barelli 1993] Barelli, H.; Vincent, J.P.; Checler, F. Rat kidney endopeptidase 24.16. Purification, physico-chemical characteristics and differential specificity towards opiates, tachykinins and neurotensin-related peptides (1993), Eur. J. Biochem., 211, 79-90.
[Lian 2000] Lian, W.; Chen, G.; Wu, D.; Brown, C.K.; Madauss, K.; Hersh, L.B.; Rodgers, D.W. Crystallization and preliminary analysis of neurolysin (2000), Acta Crystallogr. Sect. D, 56, 1644-1646.
[Oliveira 2001a] Oliveira, V.; Campos, M.; Hemerly, J.P.; Ferro, E.S.; Camargo, A.C.; Juliano, M.A.; Juliano, L. Selective neurotensin-derived internally quenched fluorogenic substrates for neurolysin (EC 3.4.24.16): comparison with thimet oligopeptidase (EC 3.4.24.15) and neprilysin (EC 3.4.24.11) (2001), Anal. Biochem., 292, 257-265.
[Oliveira 2001b] Oliveira, V.; Campos, M.; Melo, R.L.; Ferro, E.S.; Camargo, A.C.; Juliano, M.A.; Juliano, L. Substrate specificity characterization of recombinant metallo oligo-peptidases thimet oligopeptidase and neurolysin (2001), Biochemistry, 40, 4417-4425.
[Oliveira 2002] Oliveira, V.; Gatti, R.; Rioli, V.; Ferro, E.S.; Spisni, A.; Camargo, A.C.; Juliano, M.A.; Juliano, L. Temperature and salts effects on the peptidase activities of the recombinant metallooligopeptidases neurolysin and thimet oligopeptidase (2002), Eur. J. Biochem., 269, 4326-4334.
[Rioli 2003] Rioli, V.; Gozzo, F.C.; Heimann, A.S.; Linardi, A.; Krieger, J.E.; Shida, C.S.; Almeida, P.C.; Hyslop, S.; Eberlin, M.N.; Ferro, E.S. Novel natural peptide substrates for endopeptidase 24.15, neurolysin, and angiotensin-converting enzyme (2003), J. Biol. Chem., 278, 8547-8555.
[Cotter 2004] Cotter, E.J.; von Offenberg Sweeney, N.; Coen, P.M.; Birney, Y.A.; Glucksman, M.J.; Cahill, P.A.; Cummins, P.M. Regulation of endopeptidases EC3.4.24.15 and EC3.4.24.16 in vascular endothelial cells by cyclic strain: role of Gi protein signaling (2004), Arterioscler. Thromb. Vasc. Biol., 24, 457-463.
[Machado 2006] Machado, M.F.; Cunha, F.M.; Berti, D.A.; Heimann, A.S.; Klitzke, C.F.; Rioli, V.; Oliveira, V.; Ferro, E.S. Substrate phosphorylation affects degradation and interaction to endopeptidase 24.15, neurolysin, and angiotensin-converting enzyme (2006), Biochem. Biophys. Res. Commun., 339, 520-525.
[Barrett 2004] Barrett, A.J.; Dando, P.M. Neurolysin (2004), Handbook of Proteolytic Enzymes(Barrett,A. J. ,Rawlings,N. D. ,Woessner,J. F. ,Eds. )Academic Press, 1, 356-360.
[Stadler 2005] Stadler, M.; Hellwig, V.; Mayer-Bartschmid, A.; Denzer, D.; Wiese, B.; Burkhardt, N. Novel analgesic triglycerides from cultures of Agaricus macrosporus and other basidiomycetes as selective inhibitors of neurolysin (2005), J. Antibiot., 58, 775-786.
[Jeske 2006] Jeske, N.A.; Berg, K.A.; Cousins, J.C.; Ferro, E.S.; Clarke, W.P.; Glucksman, M.J.; Roberts, J.L. Modulation of bradykinin signaling by EP24.15 and EP24.16 in cultured trigeminal ganglia (2006), J. Neurochem., 97, 13-21.
[Kadonosono 2007a] Kadonosono, T.; Kato, M.; Ueda, M. Metallopeptidase, neurolysin, as a novel molecular tool for analysis of properties of cancer-producing matrix metalloproteinases-2 and -9 (2007), Appl. Microbiol. Biotechnol., 75, 1285-1291.
[Kadonosono 2007b] Kadonosono, T.; Kato, M.; Ueda, M. Substrate specificity of rat brain neurolysin disclosed by molecular display system and putative substrates in rat tissues (2007), Appl. Microbiol. Biotechnol., 75, 1353-1360.
[Machado 2007] Machado, M.F.; Rioli, V.; Dalio, F.M.; Castro, L.M.; Juliano, M.A.; Tersariol, I.L.; Ferro, E.S.; Juliano, L.; Oliveira, V. The role of Tyr605 and Ala607 of thimet oligopeptidase and Tyr606 and Gly608 of neurolysin in substrate hydrolysis and inhibitor binding (2007), Biochem. J., 404, 279-288.
[Bertazolli-Filho 2007] Bertazolli-Filho, R.; Coca-Prados, M.; Haddad, A.; Laicine, E.M. Molecular analysis of neurolysin expression in the rat and bovine ciliary body (2007), Curr. Eye Res., 32, 751-756.
[Lim 2007] Lim, E.J.; Sampath, S.; Coll-Rodriguez, J.; Schmidt, J.; Ray, K.; Rodgers, D.W. Swapping the substrate specificities of the neuropeptidases neurolysin and thimet oligopeptidase (2007), J. Biol. Chem., 282, 9722-9732.
[Paschoalin 2007] Paschoalin, T.; Carmona, A.K.; Rodrigues, E.G.; Oliveira, V.; Monteiro, H.P.; Juliano, M.A.; Juliano, L.; Travassos, L.R. Characterization of thimet oligopeptidase and neurolysin activities in B16F10-Nex2 tumor cells and their involvement in angiogenesis and tumor growth (2007), Mol. Cancer, 6, 44.
[Kitabgi 2006] Kitabgi, P. Inactivation of neurotensin and neuromedin N by Zn metallopeptidases (2006), Peptides, 27, 2515-2522.
[Kadonosono 2008] Kadonosono, T.; Kato-Murai, M.; Ueda, M. Alteration of substrate specificity of rat neurolysin from matrix metalloproteinase-2/9-type to -3-type specificity by comprehensive mutation (2008), Protein Eng. Des. Sel., 21, 507-513.
[Lorenzon 2010] Lorenzon, R.Z.; Cunha, C.E.; Marcondes, M.F.; Machado, M.F.; Juliano, M.A.; Oliveira, V.; Travassos, L.R.; Paschoalin, T.; Carmona, A.K. Kinetic characterization of the Escherichia coli oligopeptidase A (OpdA) and the role of the Tyr(607) residue (2010), Arch. Biochem. Biophys., 500, 131-136.
[Wangler 2012] Wangler, N.J.; Santos, K.L.; Schadock, I.; Hagen, F.K.; Escher, E.; Bader, M.; Speth, R.C.; Karamyan, V.T. Identification of membrane-bound variant of metalloendopeptidase neurolysin (EC 3.4.24.16) as the non-angiotensin type 1 (non-AT1), non-AT2 angiotensin binding site (2012), J. Biol. Chem., 287, 114-122.
[Swindle 2013] Swindle, J.D.; Santos, K.L.; Speth, R.C. Pharmacological characterization of a novel non-AT1, non-AT2 angiotensin binding site identified as neurolysin (2013), Endocrine, 44, 525-531.
[Hines 2014] Hines, C.S.; Ray, K.; Schmidt, J.J.; Xiong, F.; Feenstra, R.W.; Pras-Raves, M.; de Moes, J.P.; Lange, J.H.; Melikishvili, M.; Fried, M.G.; Mortenson, P.; Charlton, M.; Patel, Y.; Courtney, S.M.; Kruse, C.G.; Rodgers, D.W. Allosteric inhibition of the neuropeptidase neurolysin (2014), J. Biol. Chem., 289, 35605-35619.
[Rashid 2014] Rashid, M.; Wangler, N.J.; Yang, L.; Shah, K.; Arumugam, T.V.; Abbruscato, T.J.; Karamyan, V.T. Functional up-regulation of endopeptidase neurolysin during post-acute and early recovery phases of experimental stroke in mouse brain (2014), J. Neurochem., 129, 179-189.
[Wangler 2016] Wangler, N.J.; Jayaraman, S.; Zhu, R.; Mechref, Y.; Abbruscato, T.J.; Bickel, U.; Karamyan, V.T. Preparation and preliminary characterization of recombinant neurolysin for in vivo studies (2016), J. Biotechnol., 234, 105-115 .
[Teixeira 2018] Teixeira, P.F.; Masuyer, G.; Pinho, C.M.; Branca, R.M.M.; Kmiec, B.; Wallin, C.; Waermlaender, S.K.T.S.; Berntsson, R.P.; Ankarcrona, M.; Graeslund, A.; Lehtioe, J.; Stenmark, P.; Glaser, E. Mechanism of peptide binding and cleavage by the human mitochondrial peptidase neurolysin (2018), J. Mol. Biol., 430, 348-362 .
[Karamyan 2019] Karamyan, V.T. Peptidase neurolysin is an endogenous cerebroprotective mechanism in acute neurodegenerative disorders (2019), Med. Hypotheses, 131, 109309 .
[Checler 2018] Checler, F.; Ferro, E.S. Neurolysin from initial detection to latest advances (2018), Neurochem. Res., 43, 2017-2024 .